7,8-dihydroneopterin triphosphate biosynthesis in Salmonella paratyphi A (strain AKU_12601)

Class: Cofactor biosynthesis

Sub-pathway: 7,8-dihydroneopterin triphosphate from GTP
Step 1 of 1: GTP cyclohydrolase 1, gene folE (SSPA0618), UniProt B5BE43, EC 3.5.4.16
  GTP + H2O = 7,8-dihydroneopterin 3'-triphosphate + formate + H(+) [RHEA:17473]
  Evidence for the pathway: by sequence model
